SNORD35A (Homo sapiens): relations recorded in Comparative Toxicogenomics Database

SNORD35A is affected by 17beta-estradiol [PMID 31614463]; benzo[a]pyrene [PMID 27901495]; bisphenol A [PMID 31715268]; cisplatin [PMID 27392435]; valproic acid [PMID 29154799].